# Grip-Glur2/3-liprin-alpha-Lar complex
Organism: Rattus norvegicus
Source: CORUM 5.0

Subunits:
- Gria2
- Gria3
- Grip1
- Ppfia4
- Ptprf